# Tribenoside and lidocaine
KEGG drug D04688
Also called: Borraza-G (TN)

Properties
Component: Tribenoside, Lidocaine

Efficacy
Hemorrhoid agent

Interactions
DDI search

Classification
Therapeutic category of drugs in Japan > 2  Agents affecting individual organs > 25  Urogenital and anal organ agents > 255  Hemorrhoidal preparations > 2559  Others

Comment
Therapeutic category: 2559
Product: D04688<JP>

Cross-references
PubChem: 17398139
» Japanese version   » Back
